Pathway figure: A hypothetical model of candidate rpr9 gene disrupting the RMRL, Rpg1 and root length signaling pathway
Paper: Characterization of genes required for both Rpg1 and rpg4-mediated wheat stem rust resistance in barley. Shyam Solanki, et al. BMC Genomics. 2019;20:495. PMC6570958, F4

Caption: A hypothetical model of candidate rpr9 gene disrupting the RMRL, Rpg1 and root length signaling pathway. Our topmost candidate rpr9 genes are SCF and F-box protein coding, associated with ubiquitin mediated protein degradation pathway. Rapid phosphorylation of Rpg1 dual kinase protein followed by protein degradation is required for Pgt race HKHJ resistance. Similarly, Ubiquitination plays an important role in root development and hormone signaling. Thus, we hypothesize rpr9 mutation disrupts the Rpg1, RMRL and hormone signaling pathway by inhibiting the possible intermediate ubiquitination step resulting in compromised phenotype
